# TnrA regulon

Organism: Oceanobacillus iheyensis HTE831
Source: RegPrecise 3
Regulator type: Transcription factor
Regulation mode: repressor (activator)
Size: 27 genes in 10 operons
Method: comparative genomics reconstruction; positions are relative to the first gene's start codon

Regulated operons:
- glnR-glnA. Sites: TGTTAGAAATACTAACA at -80 (score 5.1); TGACATATAAGCTGACG at -57 (score 4.3). Genes: glnR (OB1650): Transcriptional regulator of nitrogen excess response, MerR family; glnA (OB1651): Glutamine synthetase type I (EC 6.3.1.2).
- gltT. Site: TGTTAAATAATGTAACG at -678 (score 4.6). Genes: gltT (OB0021): H(+)/sodium-glutamate symporter.
- ilvB-ilvH-ilvC-leuA-leuB-leuC-leuD. Sites: TGTAAGGTTTTCTTACA at -639 (score 5.1); ATTCATAAAATCTGACA at -531 (score 4.3). Genes: ilvB (OB2623): Acetolactate synthase large subunit (EC 2.2.1.6); ilvH (OB2622): Acetolactate synthase small subunit (EC 2.2.1.6); ilvC (OB2621): Ketol-acid reductoisomerase (EC 1.1.1.86); leuA (OB2620): 2-isopropylmalate synthase (EC 2.3.3.13); leuB (OB2619): 3-isopropylmalate dehydrogenase (EC 1.1.1.85); leuC (OB2618): 3-isopropylmalate dehydratase large subunit (EC 4.2.1.33); leuD (OB2617): 3-isopropylmalate dehydratase small subunit (EC 4.2.1.33).
- oppD-oppF-appB-oppC-oppA. Sites: TGTAATATTTTATGAAG at -469 (score 4.3); TGTTAATTTTTATCAAA at -325 (score 3.9). Genes: oppD (OB2615): Oligopeptide ABC transporter ATP-binding protein; oppF (OB2614): Oligopeptide ABC transporter ATP-binding protein; appB (OB2613): Oligopeptide ABC transporter (permease); oppC (OB2612): Oligopeptide ABC transporter permease; oppA (OB2611): Oligopeptide ABC transporter substrate-binding protein.
- appD-appF-appA-appB-appC. Site: TGTCGAATTTTGTAACA at -146 (score 4.4). Genes: appD (OB2264): Oligopeptide ABC transporter (ATP-binding protein); appF (OB2263): oligopeptide ABC transporter (ATP-binding protein); appA (OB2262): Oligopeptide ABC transporter (substrate-binding); appB (OB2261): Oligopeptide ABC transporter (permease); appC (OB2260): Oligopeptide ABC transporter (permease).
- thyB-dfrA. Site: TTTACGATTATGTAACA at -98 (score 4). Genes: thyB (OB1740): Thymidylate synthase (EC 2.1.1.45); dfrA (OB1739): Dihydrofolate reductase (EC 1.5.1.3).
- ycsI. Site: TGTTATTTTATGTTCCT at -381 (score 3.9). Genes: ycsI (OB3382): Hypothetical protein.
- yycB. Sites: TGTTATAATAATTAACA at -596 (score 4.7); TCTAAGAAATTATAAAA at -253 (score 4). Genes: yycB (OB0268): Cyanate MFS transporter.
- degU. Site: AGAAAGAATTACTATCA at -37 (score 3.6). Genes: degU (OB2519): Transcriptional regulator essential for degradative enzyme expression and competence regulation, OmpR family.
- nrgB2-nrgA2. Sites: TGATAATTTACATAACC at -60 (score 3.4); TGTTAGGAAATCTAACA at -38 (score 5.2); TTTTATAAATTATAAAG at -31 (score 3.7). Genes: nrgB2 (OB1212): Nitrogen regulatory protein P-II; nrgA2 (OB1211): Ammonium transporter.

Biological process: Nitrogen assimilation
Effector: NrgB, ammonium uptake protein; NrgA, ammonium uptake protein; Feedback-inhibited GlnA, glutamine synthetase
Regulator family: MerR
Regulator locus tag: OB0950
Regulog: TnrA - Bacillales
